MNXR148946: Enoyl-[acyl-carrier-protein] reductase (NADPH) (n-C12:0)

Reaction: NADP(+) + Dodecanoyl-[acyl-carrier protein] = trans-Dodec-2-enoyl-[acp] + NADPH
Not balanced or not checked.
Compounds:
- NADP(+) (MNXM5; chebi:58349), C21H25N7O17P3, charge -3, SMILES NC(=O)C1=CC=C[N+]([C@@H]2O[C@H](COP(=O)([O-])OP(=O)([O-])OC[C@H]3O[C@@H](N4C=NC5=C4N=CN=C5N)[C@H](OP(=O)([O-])[O-])[C@@H]3O)[C@@H](O)[C@H]2O)=C1
- Dodecanoyl-[acyl-carrier protein] (MNXM726234; keggC:C05223), C12H23OS*, charge 0, SMILES [*]SC(=O)CCCCCCCCCCC
- trans-Dodec-2-enoyl-[acp] (MNXM728708; chebi:10725), C12H21OS*, charge 0, SMILES [*]SC(=O)/C=C/CCCCCCCCC
- NADPH (MNXM738702; chebi:57783), C21H26N7O17P3, charge -4, SMILES NC(=O)C1=CN([C@@H]2O[C@H](COP(=O)([O-])OP(=O)([O-])OC[C@H]3O[C@@H](N4C=NC5=C4N=CN=C5N)[C@H](OP(=O)([O-])[O-])[C@@H]3O)[C@@H](O)[C@H]2O)C=CC1
EC numbers: 1.3.1.-; 1.3.1.10 (enoyl-[acyl-carrier-protein] reductase (NADPH, Si-specific)); 1.3.1.104 (enoyl-[acyl-carrier-protein] reductase); 1.3.1.39 (enoyl-[acyl-carrier-protein] reductase (NADPH, Re-specific)); 2.3.1.86 (fatty-acyl-CoA synthase system)

The same reaction in each source database:
- BiGG EAR120y (Enoyl-[acyl-carrier-protein] reductase (NADPH) (n-C12:0)): Dodecanoyl-ACP (n-C12:0ACP) + Nicotinamide adenine dinucleotide phosphate = H+ + Nicotinamide adenine dinucleotide phosphate - reduced + Trans-Dodec-2-enoyl-[acyl-carrier protein]
- BiGG EAR120y_1 (Enoyl-[acyl-carrier-protein] reductase (NADPH) (n-C12:0)): Dodecanoyl-ACP (n-C12:0ACP) + Nicotinamide adenine dinucleotide phosphate = H+ + Nicotinamide adenine dinucleotide phosphate - reduced + Trans-Dodec-2-enoyl-[acyl-carrier protein]
- KEGG R04725 (dodecanoyl-[acp]:NADP+ trans-2-oxidoreductase): Dodecanoyl-[acyl-carrier protein] + NADP+ <=> trans-Dodec-2-enoyl-[acp] + NADPH + H+
